Curated chemical-gene interactions, Comparative Toxicogenomics Database
Organism: Oryctolagus cuniculus

The compound results in decreased activity of protein:
- MAOB (PMID 6814441)

Compound: Nitrofurazone (MeSH D009583)
